tRNA charging in Klebsiella pneumoniae subsp. pneumoniae MGH 78578
Subsystem of iYL1228, a genome-scale metabolic model of Klebsiella pneumoniae subsp. pneumoniae MGH 78578. It holds 22 reactions and 23 genes.

1. Asparaginyl-tRNA synthetase (ASNTRS), EC 6.1.1.22
   L-Asparagine + ATP C10H12N5O13P3 + TRNA Asn C10H17O10PR2 -> AMP C10H12N5O7P + L-Asparaginyl-tRNA(Asn) + Diphosphate  (cytosol)
   Genes: asnS

2. Alanyl-tRNA synthetase (ALATRS), EC 6.1.1.7
   L-Alanine + ATP C10H12N5O13P3 + TRNA(Ala) -> L-Alanyl-tRNA(Ala) + AMP C10H12N5O7P + Diphosphate  (cytosol)
   Genes: alaS

3. Aspartyl-tRNA synthetase (ASPTRS), EC 6.1.1.12, 6.1.1.23
   L-Aspartate + ATP C10H12N5O13P3 + TRNA(Asp) -> AMP C10H12N5O7P + L-Aspartyl-tRNA(Asp) + Diphosphate  (cytosol)
   Genes: aspS

4. Cysteinyl-tRNA synthetase (CYSTRS), EC 6.1.1.16, 6.1.1.15
   ATP C10H12N5O13P3 + L-Cysteine + TRNA(Cys) -> AMP C10H12N5O7P + L-Cysteinyl-tRNA(Cys) + Diphosphate  (cytosol)
   Genes: cysS

5. Arginyl-tRNA synthetase (ARGTRS), EC 6.1.1.19
   L-Arginine + ATP C10H12N5O13P3 + TRNA(Arg) -> AMP C10H12N5O7P + L-Arginyl-tRNA(Arg) + Diphosphate  (cytosol)
   Genes: argS

6. Glutaminyl-tRNA synthetase (GLNTRS), EC 6.1.1.18
   ATP C10H12N5O13P3 + L-Glutamine + TRNA(Gln) -> AMP C10H12N5O7P + L-Glutaminyl-tRNA(Gln) + Diphosphate  (cytosol)
   Genes: glnS

7. Glycyl-tRNA synthetase (GLYTRS), EC 6.1.1.14
   ATP C10H12N5O13P3 + Glycine + TRNA(Gly) -> AMP C10H12N5O7P + Glycyl-tRNA(Gly) + Diphosphate  (cytosol)
   Genes: glyS and glyQ

8. Isoleucyl-tRNA synthetase (ILETRS), EC 6.1.1.5
   ATP C10H12N5O13P3 + L-Isoleucine + TRNA(Ile) -> AMP C10H12N5O7P + L-Isoleucyl-tRNA(Ile) + Diphosphate  (cytosol)
   Genes: ileS

9. Histidyl-tRNA synthetase (HISTRS), EC 6.1.1.21
   ATP C10H12N5O13P3 + L-Histidine + TRNA(His) -> AMP C10H12N5O7P + L-Histidyl-tRNA(His) + Diphosphate  (cytosol)
   Genes: hisS

10. Lysyl-tRNA synthetase (LYSTRS), EC 6.1.1.6
   ATP C10H12N5O13P3 + L-Lysine + TRNA(Lys) -> AMP C10H12N5O7P + L-Lysine-tRNA (Lys) + Diphosphate  (cytosol)
   Genes: lysS or lysS

11. Methionyl-tRNA synthetase (METTRS), EC 6.1.1.10
   ATP C10H12N5O13P3 + L-Methionine + TRNA(Met) -> AMP C10H12N5O7P + L-Methionyl-tRNA (Met) + Diphosphate  (cytosol)
   Genes: metG

12. Methionyl-tRNA formyltransferase (FMETTRS), EC 2.1.2.9
   10-Formyltetrahydrofolate + L-Methionyl-tRNA (Met) -> N-Formylmethionyl-tRNA + H+ + 5,6,7,8-Tetrahydrofolate  (cytosol)
   Genes: fmt

13. Leucyl-tRNA synthetase (LEUTRS), EC 6.1.1.4
   ATP C10H12N5O13P3 + L-Leucine + TRNA(Leu) -> AMP C10H12N5O7P + L-Leucyl-tRNA(Leu) + Diphosphate  (cytosol)
   Genes: leuS

14. Phenylalanyl-tRNA synthetase (PHETRS), EC 6.1.1.20
   ATP C10H12N5O13P3 + L-Phenylalanine + TRNA(Phe) -> AMP C10H12N5O7P + L-Phenylalanyl-tRNA(Phe) + Diphosphate  (cytosol)
   Genes: pheT and pheS

15. Seryl-tRNA synthetase (SERTRS), EC 6.1.1.11
   ATP C10H12N5O13P3 + L-Serine + TRNA(Ser) -> AMP C10H12N5O7P + Diphosphate + L-Seryl-tRNA(Ser)  (cytosol)
   Genes: serS

16. Seryl-tRNA synthetase (selenocystein) (SERTRS2), EC 6.1.1.11
   ATP C10H12N5O13P3 + L-Serine + TRNA(SeCys) -> AMP C10H12N5O7P + Diphosphate + L-Seryl-tRNA(Sec)  (cytosol)
   Genes: serS

17. Selenocysteine synthase (SELCYSS), EC 2.9.1.1
   Selenophosphate + L-Seryl-tRNA(Sec) -> H+ + Phosphate + L-Selenocysteinyl-tRNA(Sec)  (cytosol)
   Genes: selA

18. Threonyl-tRNA synthetase (THRTRS), EC 6.1.1.3
   ATP C10H12N5O13P3 + L-Threonine + TRNA(Thr) -> AMP C10H12N5O7P + Diphosphate + L-Threonyl-tRNA(Thr)  (cytosol)
   Genes: thrS

19. Tryptophanyl-tRNA synthetase (TRPTRS), EC 6.1.1.2
   ATP C10H12N5O13P3 + TRNA(Trp) + L-Tryptophan -> AMP C10H12N5O7P + Diphosphate + L-Tryptophanyl-tRNA(Trp)  (cytosol)
   Genes: trpS

20. Tyrosyl-tRNA synthetase (TYRTRS), EC 6.1.1.1
   ATP C10H12N5O13P3 + TRNA(Tyr) + L-Tyrosine -> AMP C10H12N5O7P + Diphosphate + L-Tyrosyl-tRNA(Tyr)  (cytosol)
   Genes: tyrS

21. Prolyl-tRNA synthetase (PROTRS), EC 6.1.1.15
   ATP C10H12N5O13P3 + L-Proline + TRNA(Pro) -> AMP C10H12N5O7P + Diphosphate + L-Prolyl-tRNA(Pro)  (cytosol)
   Genes: proS

22. Valyl-tRNA synthetase (VALTRS), EC 6.1.1.9
   ATP C10H12N5O13P3 + TRNA(Val) + L-Valine -> AMP C10H12N5O7P + Diphosphate + L-Valyl-tRNA(Val)  (cytosol)
   Genes: valS